EC 2.1.1.380: 3-amino-4-hydroxybenzoate 4-O-methyltransferase

Reaction catalysed:
- 3-amino-2,4-dihydroxybenzoate + S-adenosyl-L-methionine = 3-amino-2-hydroxy-4-methoxybenzoate + S-adenosyl-L-homocysteine + H(+)
Comments:
- The enzyme, characterized from the bacterium Streptomyces cremeus, is involved in cremeomycin biosynthesis.
Class: Transferases (EC 2.-.-.-) > Transferring one-carbon groups (EC 2.1.-.-) > Methyltransferases (EC 2.1.1.-)
Rhea reactions: 3-amino-2,4-dihydroxybenzoate + S-adenosyl-L-methionine = 3-amino-2-hydroxy-4-methoxybenzoate + S-adenosyl-L-homocysteine + H(+) (RHEA:69000)
Pathways recorded on its proteins:
- Antibiotic biosynthesis (1)

Swiss-Prot proteins (1 in 1 organisms):
- Streptomyces cremeus: creN (A0A0K2JL91)
